beta-Naphthoflavone
Cavia porcellus, Comparative Toxicogenomics Database, MeSH D019324

Beta-Naphthoflavone binds to protein:
- AHR (PMID 17431010)

Beta-Naphthoflavone results in increased activity of protein:
- AHR (PMID 24136190)

Beta-Naphthoflavone results in increased expression of protein modified form:
- AHR (PMID 20634293)

Interactions in context:
- beta-Naphthoflavone binds to and results in increased activity of AHR protein (PMID 20634293)

Effects on cell and tissue processes:
- beta-Naphthoflavone results in increased oxidative demethylation, in Liver (PMID 22610983)
- [beta-Naphthoflavone results in increased oxidative demethylation] which results in decreased methylation of 7-methoxyresorufin, in Liver (PMID 22610983)
